EC 6.1.1.4: leucine-tRNA ligase (BRENDA) (part 14 of 14)
Reaction: ATP + L-leucine + tRNALeu = AMP + diphosphate + L-leucyl-tRNALeu

Names used (continued):
- leuS; Mesomycoplasma mobile, Pyrococcus horikoshii, Mycobacterium tuberculosis, Escherichia coli [Yan 2015, Gudzera 2016, Kumar 2015]
- LRS; Homo sapiens, Saccharomyces cerevisiae [Duran 2012, Han 2012, Choi 2017, Yoon 2016, Kim 2016]
- MmLeuRS; Mesomycoplasma mobile [Yan 2015]
- mt leucyl-tRNA synthetase; Homo sapiens [Perli 2014b]
- mt-LeuRS; Homo sapiens [Perli 2014b]
- mtLeuRS; Homo sapiens [Bullard 2000]
- PhLeuRS; Pyrococcus horikoshii [Yan 2015]
- Synthetase, leucyl-transfer ribonucleate; Thermus thermophilus, Aquifex aeolicus, Escherichia coli, Homo sapiens, Cricetulus griseus, Haloferax volcanii, Saccharomyces cerevisiae [Yaremchuk 2000, Gouda 2002a, Li 1999, Chen 2000, Chen 2001, Tang 2002, Zhao 2003, Bullard 2000, Gouda 2002b, Nathanson 2000, Xu 2002, Soma 1999, Du 2003, Lincecum 2003, Chen 1999, Yao 2003]
- ycLeuRS; Saccharomyces cerevisiae [Yao 2008a]

KM (mM):
- 0.0075 tRNALeu(GAG) in 100 mM Tris-HCl (pH 7.8), 30 mM KCl, 12 mM MgCl2, 5 mM dithiothreitol, at 30°C; Mesomycoplasma mobile [Yan 2013]
- 0.0076 tRNALeu(UAG) in 100 mM Tris-HCl (pH 7.8), 30 mM KCl, 12 mM MgCl2, 5 mM dithiothreitol, at 30°C; Mesomycoplasma mobile [Yan 2013]
- kinetics, wild-type and mutant enzymes; Escherichia coli, Aquifex aeolicus [Zhao 2003]

Specific activity (µmol/min/mg):
- 0.047 purified recombinant wild-type enzyme, with substrate tRNALeu from Escherichia coli; Aquifex aeolicus [Zhao 2003]
- 0.235 purified recombinant wild-type enzyme, with substrate tRNALeu from Aquifex aeolicus Aquifex aeolicus; Aquifex aeolicus [Zhao 2003]
- 1.3 purified recombinant wild-type enzyme, with substrate tRNALeu from Aquifex aeolicus; Escherichia coli [Zhao 2003]
- 1.5 purified recombinant wild-type enzyme, with substrate tRNALeu from Escherichia coli Escherichia coli; Escherichia coli [Zhao 2003]
- activiy of several enzyme mutants and mixed mutants, containing subparts of the Escherichia coli enzyme; Aquifex aeolicus [Zhao 2003]
- activiy of several enzyme mutants and mixed mutants, containing subparts of the Escherichia coli enzyme Escherichia coli; Escherichia coli [Zhao 2003]

Temperature Stability [°C]:
- the mixed enzyme mutants are not thermostable in contrary to the wild-type enzyme; Aquifex aeolicus [Zhao 2003]

kcat (1/s):
- 1.8 tRNALeu(GAG) in 100 mM Tris-HCl (pH 7.8), 30 mM KCl, 12 mM MgCl2, 5 mM dithiothreitol, at 30°C; Mesomycoplasma mobile [Yan 2013]
- 2 tRNALeu(UAG) in 100 mM Tris-HCl (pH 7.8), 30 mM KCl, 12 mM MgCl2, 5 mM dithiothreitol, at 30°C; Mesomycoplasma mobile [Yan 2013]

kcat/KM (1/mM/s):
- 240 tRNALeu(GAG) in 100 mM Tris-HCl (pH 7.8), 30 mM KCl, 12 mM MgCl2, 5 mM dithiothreitol, at 30°C; Mesomycoplasma mobile [Yan 2013]
- 260 tRNALeu(UAG) in 100 mM Tris-HCl (pH 7.8), 30 mM KCl, 12 mM MgCl2, 5 mM dithiothreitol, at 30°C; Mesomycoplasma mobile [Yan 2013]

References:
[Yaremchuk 2000] Yaremchuk, A.; Cusack, S.; Gudzera, O.; Grotli, M.; Tukalo, M. Crystallization and preliminary crystallographic analysis of Thermus thermophilus leucyl-tRNA synthetase and its complexes with leucine and a non-hydrolysable leucyl-adenylate analogue (2000), Acta Crystallogr. Sect. D, 56, 667-669.
[Gouda 2002a] Gouda, M.; Yokogawa, T.; Nishikawa, K. The beta-subunit of Aquifex aeolicus leucyltRNA synthetase is responsible for cognate tRNA recognition (2002), Biochem. Biophys. Res. Commun., 297, 950-955.
[Li 1999] Li, T.; Guo, N.; Xia, X.; Wang, E.D.; Wang, Y.L. The peptide bond between E292-A293 of Escherichia coli leucyl-tRNA synthetase is essential for its activity (1999), Biochemistry, 38, 13063-13069.
[Chen 2000] Chen, J.F.; Guo, N.N.; Li, T.; Wang, E.D.; Wang, Y.L. CP1 domain in Escherichia coli leucyl-tRNA synthetase is crucial for its editing function (2000), Biochemistry, 39, 6726-6731.
[Chen 2001] Chen, J.F.; Li, T.; Wang, E.D.; Wang, Y.L. Effect of alanine-293 replacement on the activity, ATP binding, and editing of Escherichia coli leucyl-tRNA synthetase (2001), Biochemistry, 40, 1144-1149.
[Tang 2002] Tang, Y.; Tirrell, D.A. Attenuation of the editing activity of the Escherichia coli leucyl-tRNA synthetase allows incorporation of novel amino acids into proteins in vivo (2002), Biochemistry, 41, 10635-10645.
[Zhao 2003] Zhao, M.W.; Hao, R.; Chen, J.F.; Martin, F.; Eriani, G.; Wang, E.D. Enzymes assembled from Aquifex aeolicus and Escherichia coli leucyl-tRNA synthetases (2003), Biochemistry, 42, 7694-7700.
[Bullard 2000] Bullard, J.M.; Cai, Y.C.; Spremulli, L.L. Expression and characterization of the human mitochondrial leucyl-tRNA synthetase (2000), Biochim. Biophys. Acta, 1490, 245-258.
[Gouda 2002b] Gouda, M.; Yokogawa, T.; Asahara, H.; Nishikawa, K. Leucyl-tRNA synthetase from the extreme thermophile Aquifex aeolicus has a heterodimeric quaternary structure (2002), FEBS Lett., 518, 139-143.
[Nathanson 2000] Nathanson, L.; Deutscher, M.P. Active aminoacyl-tRNA synthetases are present in nuclei as a high molecular weight multienzyme complex (2000), J. Biol. Chem., 275, 31559-31562.
[Xu 2002] Xu, M.G.; Chen, J.F.; Martin, F.; Zhao, M.W.; Eriani, G.; Wang, E.D. Leucyl-tRNA synthetase consisting of two subunits from hyperthermophilic bacteria Aquifex aeolicus (2002), J. Biol. Chem., 277, 41590-41596.
[Soma 1999] Soma, A.; Uchiyama, K.; Sakamoto, T.; Maeda, M.; Himeno, H. Unique recognition style of tRNA(Leu) by Haloferax volcanii leucyl-tRNA synthetase (1999), J. Mol. Biol., 293, 1029-1038.
[Du 2003] Du, X.; Wang, E.D. E292 is important for the aminoacylation activity of Escherichia coli leucyl-tRNA synthetase (2003), J. Protein Chem., 22, 71-76.
[Lincecum 2003] Lincecum, T.L., Jr.; Tukalo, M.; Yaremchuk, A.; Mursinna, R.S.; Williams, A.M.; Sproat, B.S.; Van Den Eynde, W.; Link, A.; Van Calenbergh, S.; Grotli, M.; Martinis, S.A.; Cusack, S. Structural and mechanistic basis of pre- and posttransfer editing by leucyl-tRNA synthetase (2003), Mol. Cell, 11, 951-963.
[Chen 1999] Chen, J.; Li, Y.; Wang, E.; Wang, Y. High-level expression and single-step purification of leucyl-tRNA synthetase from Escherichia coli (1999), Protein Expr. Purif., 15, 115-120.
[Yao 2003] Yao, Y.N.; Wang, L.; Wu, X.F.; Wang, E.D. Human mitochondrial leucyl-tRNA synthetase with high activity produced from Escherichia coli (2003), Protein Expr. Purif., 30, 112-116.
[Yao 2008a] Yao, P.; Zhou, X.L.; He, R.; Xue, M.Q.; Zheng, Y.G.; Wang, Y.F.; Wang, E.D. Unique residues crucial for optimal editing in yeast cytoplasmic Leucyl-tRNA synthetase are revealed by using a novel knockout yeast strain (2008), J. Biol. Chem., 283, 22591-22600.
[Duran 2012] Duran, R.V.; Hall, M.N. Leucyl-tRNA synthetase: double duty in amino acid sensing (2012), Cell Res., 22, 1207-1209.
[Han 2012] Han, J.M.; Jeong, S.J.; Park, M.C.; Kim, G.; Kwon, N.H.; Kim, H.K.; Ha, S.H.; Ryu, S.H.; Kim, S. Leucyl-tRNA synthetase is an intracellular leucine sensor for the mTORC1-signaling pathway (2012), Cell, 149, 410-424.
[Yan 2013] Yan, W.; Tan, M.; Eriani, G.; Wang, E.D. Leucine-specific domain modulates the aminoacylation and proofreading functional cycle of bacterial leucyl-tRNA synthetase (2013), Nucleic Acids Res., 41, 4988-4998.
[Choi 2017] Choi, H.; Son, J.B.; Kang, J.; Kwon, J.; Kim, J.H.; Jung, M.; Kim, S.K.; Kim, S.; Mun, J.Y. Leucine-induced localization of Leucyl-tRNA synthetase in lysosome membrane (2017), Biochem. Biophys. Res. Commun., 493, 1129-1135 .
[Yoon 2016] Yoon, M.S.; Son, K.; Arauz, E.; Han, J.M.; Kim, S.; Chen, J. Leucyl-tRNA synthetase activates Vps34 in amino acid-sensing mTORC1 signaling (2016), Cell Rep., 16, 1510-1517 .
[Kim 2016] Kim, C.; Jung, J.; Tung, T.T.; Park, S.B. beta-Turn mimetic-based stabilizers of protein-protein interactions for the study of the non-canonical roles of leucyl-tRNA synthetase (2016), Chem. Sci., 7, 2753-2761 .
[Perli 2014b] Perli, E.; Giordano, C.; Pisano, A.; Montanari, A.; Campese, A.F.; Reyes, A.; Ghezzi, D.; Nasca, A.; Tuppen, H.A.; Orlandi, M.; Di Micco, P.; Poser, E.; Taylor, R.W.; Colotti, G.; Francisci, S.; Morea, V.; Frontali, L.; Zeviani, M.; dAmati, G. The isolated carboxy-terminal domain of human mitochondrial leucyl-tRNA synthetase rescues the pathological phenotype of mitochondrial tRNA mutations in human cells (2014), EMBO Mol. Med., 6, 169-182 .
[Yan 2015] Yan, W.; Ye, Q.; Tan, M.; Chen, X.; Eriani, G.; Wang, E.D. Modulation of aminoacylation and editing properties of leucyl-tRNA synthetase by a conserved structural module (2015), J. Biol. Chem., 290, 12256-12267 .
[Gudzera 2016] Gudzera, O.I.; Golub, A.G.; Bdzhola, V.G.; Volynets, G.P.; Kovalenko, O.P.; Boyarshin, K.S.; Yaremchuk, A.D.; Protopopov, M.V.; Yarmoluk, S.M.; Tukalo, M.A. Identification of Mycobacterium tuberculosis leucyl-tRNA synthetase (LeuRS) inhibitors among the derivatives of 5-phenylamino-2H-[1,2,4]triazin-3-one (2016), J. Enzyme Inhib. Med. Chem., 31, 201-207 .
[Kumar 2015] Kumar, M.; Kumar, S.A.; Dimkovikj, A.; Baykal, L.N.; Banton, M.J.; Outlaw, M.M.; Polivka, K.E.; Hellmann-Whitaker, R.A. Zinc is the molecular switch that controls the catalytic cycle of bacterial leucyl-tRNA synthetase (2015), J. Inorg. Biochem., 142, 59-67 .